# Helianthoside A
KEGG compound C08956

[Properties]
- Formula: C53H86O21
- Exact mass: 1058.5662
- Mol weight: 1059.24

[Classification]
- Phytochemical compounds > Terpenoids > Triterpenoids (C30) > Others

[Cross-references]
- CAS: 139164-70-8
- PubChem: 11148
- ChEBI: 5639
- KNApSAcK: C00003530
- J-GLOBAL: J473.412B
